Wnt/Beta-catenin signalling in the absence and presence of Wnt stimulus
Dickkopfs and Wnt/β-catenin signalling in liver cancer. Sarwat Fatima, et al. World J Clin Oncol. 2011 Aug 10;2(8):311-325. PMC3163259, Figure 1

Wnt/β-catenin signalling in the absence and presence of Wnt stimulus. A: Wnt/β-catenin signalling is regulated by several antagonists to prevent the formation of frizzled (FZD)-Wnt-low-density lipoprotein receptor-related protein 5/6 (LRP5/6) complex. Secreted frizzled-related protein (sFRP) and Wnt inhibitory factor (WIF) bind directly to Wnt, whereas dickkopfs (DKKs) bind to LRP5/6. Furthermore, human homologue of Dapper (HDPR1) and Prickle-1 inhibit the action of dishevelled (Dvl). In the absence of Wnt stimulus, β-catenin is first primed for phosphorylation by casein kinase Iα (CKIα) followed by phosphorylation by glycogen synthase kinase 3β (GSK3β) at three residues. The phosphorylated β-catenin is targeted for ubiquitination by β-transducin repeat-containing protein (β-TrCP) and is subsequently degraded by the proteasome. In the nucleus, T-cell factor (TCF)/lymphoid enhancer factor (LEF) represses transcription of the Wnt/β-catenin pathway target genes by interacting with co-repressor Groucho; B: Wnt binds to and activates FZD and LRP5/6 receptors. Dvl is recruited to the plasma membrane and binds to FZD. This results in the recruitment of Axin and GSK3β to LRP5/6. LRP5/6 is then phosphorylated by CKIα and GSK3β, resulting in an inactivation of the destruction complex and leading to β-catenin accumulation in the cytoplasm. β-catenin then subsequently translocates to the nucleus where it binds with TCF/LEF and other co-activators e.g. CREB binding protein (CBP) to mediate transcription of genes and microRNAs responsible for proliferation and growth. APC: Adenomatous polyposis coli; NLK: Nemo-like kinase; p: Phosphorylated; Ub: Ubiquitinated.

Candidate Homo sapiens genes, from OCR of the figure and alias matching: DKK1, DKK2, DKK4, PRICKLE1, CTNNB1, GSK3B, DKK3, NLK
